Schematic diagram by GroA promotes of expressions of inflammatory mediator TNFA and COX-2 by activating NOD1/RIPK2-mediated JNK, ERK and p38 MAPK pathways in HNSCC progression and metastasis
Growth Regulated Oncogene-α Upregulates TNF-α and COX-2 and Activates NOD1/RIPK2 mediated-MAPK Pathway in Head and Neck Squamous Cell Carcinoma. Leong-Perng Chan, et al. J Cancer. 2023;14(6). PMC10158519, F7

Schematic diagram by Groα promotes of expressions of inflammatory mediator TNF-α and COX-2 by activating NOD1/RIPK2-mediated JNK, ERK and p38 MAPK pathways in HNSCC progression and metastasis. TNF-α, tumor necrosis factor-α; COX-2, cyclooxygenase-2; nucleotide-oligomerization domain-containing protein 1, Groα; Growth regulated oncogene-α; NOD1; receptor-interacting protein kinase 2, RIPK2; C-Jun N-terminal kinase, JNK; extracellular signal-regulated kinase, ERK; p38 mitogen-activated protein kinase (p38 MAPK); HNSCC, head and neck squamous cell carcinoma.

Text mining of the figure suggests these Homo sapiens genes: CXCR2, CXCR1, RIPK2, TNF, NOD1
